MNXR195657: L-arabitol:NADP+ 1-oxidoreductase

Reaction: L-arabinose + H(+) + NADPH = NADP(+) + L-arabinitol
Mass and charge balanced.
Compounds:
- L-arabinose (MNXM1369602; chebi:17535), C5H10O5, charge 0, SMILES OC1OC[C@H](O)[C@H](O)[C@H]1O
- H(+) (MNXM1; mnx:PROTON), H, charge 1, SMILES [H+]
- NADPH (MNXM738702; chebi:57783), C21H26N7O17P3, charge -4, SMILES NC(=O)C1=CN([C@@H]2O[C@H](COP(=O)([O-])OP(=O)([O-])OC[C@H]3O[C@@H](N4C=NC5=C4N=CN=C5N)[C@H](OP(=O)([O-])[O-])[C@@H]3O)[C@@H](O)[C@H]2O)C=CC1
- NADP(+) (MNXM5; chebi:58349), C21H25N7O17P3, charge -3, SMILES NC(=O)C1=CC=C[N+]([C@@H]2O[C@H](COP(=O)([O-])OP(=O)([O-])OC[C@H]3O[C@@H](N4C=NC5=C4N=CN=C5N)[C@H](OP(=O)([O-])[O-])[C@@H]3O)[C@@H](O)[C@H]2O)=C1
- L-arabinitol (MNXM740330; chebi:18403), C5H12O5, charge 0, SMILES OC[C@H](O)C(O)[C@@H](O)CO
EC numbers: 1.1.1.-; 1.1.1.21 (aldose reductase)

The same reaction in each source database:
- KEGG R01759 (L-arabitol:NADP+ 1-oxidoreductase): L-Arabitol + NADP+ <=> L-Arabinose + NADPH + H+
- Rhea 25229: L-arabinitol + NADP(+) = L-arabinose + NADPH + H(+)
- ModelSEED rxn01291 (L-Arabitol:NADP+ 1-oxidoreductase; R01759; arabinose reductase): NADP + L-Lyxitol = NADPH + H+ + L-Arabinose
- VMH ABTOXy: Nicotinamide adenine dinucleotide phosphate + L-arabinitol => Nicotinamide adenine dinucleotide phosphate - reduced + h + L-arabinose
- VMH ARABR: h + Nicotinamide adenine dinucleotide phosphate - reduced + L-arabinose => Nicotinamide adenine dinucleotide phosphate + L-arabinitol
